Control of LHB gene expression by Egr-1, Ptx1, and SF-1
Egr-1 Is a Downstream Effector of GnRH and Synergizes by Direct Interaction with Ptx1 and SF-1 To Enhance  Luteinizing Hormone β Gene Transcription. Jacques J. Tremblay, et al. Mol Cell Biol. 1999 Apr;19(4):2567-2576. PMC84049, F9

Model for control of LHβ gene expression by Egr-1, Ptx1, and SF-1. (A) In the absence of GnRH, Egr-1 is expressed at a low level. The LHβ gene is activated by Ptx1, SF-1, and low levels of Egr-1. (B) When GnRH is secreted from the hypothalamus, it binds to its receptor (GnRH-R), leading to activation of G-protein-linked PLC and IP3 intracellular signaling pathways (). PLC cleaves PIP2 to generate IP3 and DAG. IP3 increases intracellular calcium levels (by L-type voltage-sensitive channel and release by the endoplasmic reticulum [ER]), whereas DAG activates PKC. Activation of PKC leads to increased mitogen-activated protein kinase kinase (MAPKK) and mitogen-activated protein kinase (MAPK) activity, leading to phosphorylation of Egr-1 (, ). Egr-1 mRNA levels are rapidly increased by GnRH via the PKC pathway, rather than by PKA or calcium (Ca2+). Egr-1 synergizes with Ptx1 and SF-1 to rapidly increase LHβ gene expression.

Candidate Homo sapiens genes, from OCR of the figure and alias matching: EGR1, GNRHR, CAT
